MNXR114733: reaction in the MetaNetX namespace

Reaction: CO2 (MNXM13) + 1,3,5,7,9,11,13-Pentadecaheptaene (MNXM165419) + Acyl-carrier protein (MNXM740694) = 3-Hydroxyhexadeca-4,6,8,10,12,14-hexaenoyl-[acp] (MNXM164239)
Not balanced or not checked.

The same reaction in each source database:
- KEGG R11436: 3-Hydroxyhexadeca-4,6,8,10,12,14-hexaenoyl-[acp] <=> 1,3,5,7,9,11,13-Pentadecaheptaene + CO2 + Acyl-carrier protein
